A compound

## Properties
- Formula: C10H7NO
- Exact mass: 157.0528
- Mol weight: 157.17

## Reactions
- 1-Nitronaphthalene <=> this compound (R07028)
- this compound <=> N-Hydroxy-1-aminonaphthalene (R07029)

## Pathways
- Metabolism of xenobiotics by cytochrome P450 (map00980)

The compound described above: 1-Nitrosonaphthalene
KEGG compound C14788

## Cross-references
- CAS: 21711-65-9
- PubChem: 17395786
- ChEBI: 34108
- J-GLOBAL: J34.572E
